Hypoxanthine-guanine phosphoribosyltransferase (gene HPRT1, UniProt P00492, HMDBP00475, locus Xq26.1); also called HGPRT, HGPRTase

Organism: Homo sapiens
EC: 2.4.2.8
Location: Cytoplasm
General function: Involved in hypoxanthine phosphoribosyltransferase activity
Specific function: Converts guanine to guanosine monophosphate, and hypoxanthine to inosine monophosphate. Transfers the 5-phosphoribosyl group from 5-phosphoribosylpyrophosphate onto the purine. Plays a central role in the generation of purine nucleotides through the purine salvage pathway.
Domains: Pribosyltran (PF00156)

Reactions:
reaction R01132 (experimental data)
reaction R01229 (experimental data)
reaction R00190 (experimental data)
reaction R02142 (experimental data)
reaction R08237 (experimental data)
reaction R08238 (experimental data)
reaction R08245 (experimental data)

Associated metabolites:
Adenosine monophosphate; Inosinic acid; Xanthylic acid; Guanosine monophosphate; Adenine; Hypoxanthine; Guanine; Magnesium; Pyrophosphate; Phosphoribosyl pyrophosphate; Xanthine; Phosphate; Thioguanine (PMID 11545274, 11756148, 1383700, 14529546, 15136753); Azathioprine (PMID 18020555, 15354273); Mercaptopurine (PMID 15354273); 6-Thioinosine-5'-monophosphate; 6-Methylmercaptopurine; 6-Methylthiopurine 5'-monophosphate ribonucleotide; 6-Thioguanosine monophosphate

Pathways:
Adenine phosphoribosyltransferase deficiency (APRT) (SMP00535); Adenosine Deaminase Deficiency (SMP00144); Adenylosuccinate Lyase Deficiency (SMP00167); AICA-Ribosiduria (SMP00168); Azathioprine Action Pathway (SMP00427); Drug metabolism - other enzymes (map00983); Gout or Kelley-Seegmiller Syndrome (SMP00365); IMP biosynthesis via salvage pathway; Lesch-Nyhan Syndrome (LNS) (SMP00364); Mercaptopurine Action Pathway (SMP00428); Mercaptopurine Metabolism Pathway (SMP00609); Mitochondrial DNA depletion syndrome (SMP00536); Molybdenum Cofactor Deficiency (SMP00203); Myoadenylate deaminase deficiency (SMP00537); Purine metabolism (map00230); Purine metabolism (map00230); Purine Nucleoside Phosphorylase Deficiency (SMP00210); Thioguanine Action Pathway (SMP00430); Thioguanine Metabolism Pathway (SMP00647); Xanthine Dehydrogenase Deficiency (Xanthinuria) (SMP00220); Xanthinuria type I (SMP00512); Xanthinuria type II (SMP00513)

Gene Ontology:
Biological process: adenine salvage; positive regulation of dopamine metabolic process; behavior; dopamine metabolic process; IMP salvage; purine ribonucleoside salvage; hypoxanthine salvage; striatum development; spermatogenesis; protein homotetramerization; guanine salvage; GMP salvage; grooming behavior; dendrite morphogenesis; response to amphetamine; cytolysis; central nervous system neuron development; lymphocyte proliferation; cerebral cortex neuron differentiation; GMP catabolic process
Cellular component: cytosol
Component: intracellular part; cell part; cytoplasm
Function: hypoxanthine phosphoribosyltransferase activity; catalytic activity; transferase activity; transferase activity, transferring glycosyl groups; transferase activity, transferring pentosyl groups
Molecular function: hypoxanthine phosphoribosyltransferase activity; guanine phosphoribosyltransferase activity; nucleotide binding; magnesium ion binding
Process: nucleobase, nucleoside, nucleotide and nucleic acid metabolic process; nucleoside metabolic process; purine salvage; metabolic process; nitrogen compound metabolic process; cellular nitrogen compound metabolic process; nucleobase, nucleoside and nucleotide metabolic process; purine ribonucleoside salvage; heterocycle biosynthetic process; cellular biosynthetic process; biosynthetic process

References:
PMID 14702039, PMID 15489334, PMID 15772651, PMID 6300847, PMID 2341149, PMID 7107641, PMID 3023844, PMID 8044844, PMID 10360366, PMID 10338013, PMID 1487231, PMID 6853490, PMID 6853716, PMID 6572373, PMID 6706936, PMID 3358423, PMID 3384338, PMID 3265398, PMID 2896620, PMID 3198771, PMID 3148064, PMID 2572141, PMID 2909537, PMID 2910902, PMID 2738157, PMID 2928313, PMID 2347587, PMID 2358296, PMID 2246854, PMID 2018042, PMID 2071157, PMID 1937471, PMID 1840476, PMID 1551676, PMID 1301916, PMID 7627191, PMID 9003484, PMID 9452051